EC 4.2.1.92: hydroperoxide dehydratase (BRENDA) (part 1 of 4)
Reaction: (9Z,11E,15Z)-(13S)-hydroperoxyoctadeca-9,11,15-trienoate = (9Z,15Z)-(13S)-12,13-epoxyoctadeca-9,11,15-trienoate + H2O
Class: Lyases > Carbon-oxygen lyases > Hydro-lyases
Synonyms: 10S-hydroperoxide lyase, 13-HPL, 13-hydroperoxide lyase, 5,8-hydroperoxide isomerase, 8,11-hydroperoxide isomerase, 9-HPL, 9R-DOX-AOS, 9S-DOX-AOS, allene oxide synthase, allene oxide synthase-1, AOS, AOS1, AOS2, cAOS, catalase-related allene oxide synthase, CmHPL, CYP74, CYP741, CYP742, CYP74A, CYP74B, CYP74c, cytochrome P450 74A, EC 5.3.99.1, eLOX3, fatty acid hydroperoxide lyase, FOXB_01332, HPI, HPL, HPO-lyase, hydroperoxide dehydrase, hydroperoxide isomerase, hydroperoxide lyase, hydroperoxidehydrase, isomerase, hydroperoxide, KC525886, linoleate hydroperoxide isomerase, linoleic acid hydroperoxide isomerase, Mn-LO, More, Npun_R5469, OsAOS1, OsHPL3, OsHPL3/CYP74B2, RPP, rubber particle protein
KEGG pathways: Biosynthesis of secondary metabolites; alpha-Linolenic acid metabolism
MetaCyc pathways: 9-lipoxygenase and 9-allene oxide synthase pathway; jasmonic acid biosynthesis

Protein in Olea europaea: Picual and Arbequina cultivars [Padilla 2014]; hpl (G8XQN2) (Leccino variety) [Jacopini 2016, Jacopini 2017]
Natural substrates and products in Olea europaea: (9Z,11E,13S)-13-hydroperoxy-9,11-octadecadienoic acid -> hexanal + 12-oxo-9-dodecenoic acid [Jacopini 2016, Jacopini 2017]; (9Z,11E,13S,15Z)-13-hydroperoxy-9,11,15-octadecatrienoic acid -> (Z)-3-hexenal + 12-oxo-9-dodecenoic acid [Jacopini 2016, Jacopini 2017]; according to their specificity, HPLs can act on the 9- or 13-hydroperoxides of linoleic and linolenic acids (hydroperoxyoctadecadienoic acid (HPOD) and hydroperoxyoctadecatrienoic acid (HPOT)) and catalyze the cleavage of these hydroperoxides into C6- or C9-aldehydes and the C12- or C9-oxo-acids, respectively [Jacopini 2016]
Substrates and products in Olea europaea: the recombinant 13-HPL enzyme is assayed as biocatalyst to produce C6-aldehydes. Bioconversion of 13-hydroperoxides of linoleic and linolenic acids by recombinant enzyme with or without chloroplast targeting signal sequence, reaction products are identified and quantified using gas chromatography and mass spectrometry. Recombinant HPL enzyme with targeting sequence allows production of 5.61 mM hexanal and 4.39 mM (Z)-3-hexenal, corresponding to high conversion yields of 93.5% and 73%, respectively. The HPL enzyme without targeting sequence fails to obtain greater quantities of hexanal or (Z)-3-hexenal. No undesirable products are formed, and no isomerization of (Z)-3-hexenal in (E)-2-hexenal occurs [Jacopini 2016]
Activators (+) in Olea europaea: glycine (best at 2.5% w/v, 28.7% activation) [Jacopini 2017]; for enzyme stability glycine (2.5% w/v), NaCl (0.5 M), and Na2SO4 (0.25 M) provide the highest activation of HPL full-length activity, while the best matured HPL activity is obtained with Na2SO4 (0.25 M) and NaCl (1 M), while for enzyme activity and C6-aldehyde production, glycine, NaCl, and Na2SO4 are appropriate additives and NaCl appears to be the best additive, at least for hexanal production [Jacopini 2017]; Na2SO4 (best at 0.25 M) [Jacopini 2017]; NaCl (best at 0.5 M) [Jacopini 2017]
KM in Olea europaea: 0.0431 mM for (9Z,11E,13S)-13-hydroperoxy-9,11-octadecadienoic acid (pH 7.5, 25°C, recombinant full-length enzyme) [Jacopini 2016]; 0.04322 mM for (9Z,11E,13S)-13-hydroperoxy-9,11-octadecadienoic acid (pH 7.5, 25°C, recombinant truncated enzyme) [Jacopini 2016]; 0.1528 mM for (9Z,11E,13S,15Z)-13-hydroperoxy-9,11,15-octadecatrienoic acid (pH 7.5, 25°C, recombinant full-length enzyme) [Jacopini 2016]; 0.1739 mM for (9Z,11E,13S,15Z)-13-hydroperoxy-9,11,15-octadecatrienoic acid (pH 7.5, 25°C, recombinant truncated enzyme) [Jacopini 2016]
kcat in Olea europaea: 17.89 s-1 for (9Z,11E,13S)-13-hydroperoxy-9,11-octadecadienoic acid (pH 7.5, 25°C, recombinant truncated enzyme) [Jacopini 2016, Jacopini 2017]; 26.38 s-1 for (9Z,11E,13S)-13-hydroperoxy-9,11-octadecadienoic acid (pH 7.5, 25°C, recombinant full-length enzyme) [Jacopini 2016, Jacopini 2017]; 402.62 s-1 for (9Z,11E,13S,15Z)-13-hydroperoxy-9,11,15-octadecatrienoic acid (pH 7.5, 25°C, recombinant truncated enzyme) [Jacopini 2016, Jacopini 2017]; 564.95 s-1 for (9Z,11E,13S,15Z)-13-hydroperoxy-9,11,15-octadecatrienoic acid (pH 7.5, 25°C, recombinant full-length enzyme) [Jacopini 2016, Jacopini 2017]; 42 s-1 for (9Z,11E,13S)-13-hydroperoxy-9,11-octadecadienoic acid (pH 7.5, 25°C, recombinant full-length enzyme, with 2.5% glycine w/v) [Jacopini 2017]; 46.9 s-1 for (9Z,11E,13S)-13-hydroperoxy-9,11-octadecadienoic acid (pH 7.5, 25°C, recombinant truncated enzyme, with 2.5% glycine w/v) [Jacopini 2017]; 73.2 s-1 for (9Z,11E,13S)-13-hydroperoxy-9,11-octadecadienoic acid (pH 7.5, 25°C, recombinant truncated enzyme, with 0.5 M NaCl) [Jacopini 2017]; 133.9 s-1 for (9Z,11E,13S)-13-hydroperoxy-9,11-octadecadienoic acid (pH 7.5, 25°C, recombinant full-length enzyme, with 0.5 M NaCl) [Jacopini 2017]; 579 s-1 for (9Z,11E,13S,15Z)-13-hydroperoxy-9,11,15-octadecatrienoic acid (pH 7.5, 25°C, recombinant full-length enzyme, with 0.5 M NaCl) [Jacopini 2017]; 587.4 s-1 for (9Z,11E,13S,15Z)-13-hydroperoxy-9,11,15-octadecatrienoic acid (pH 7.5, 25°C, recombinant full-length enzyme, with 2.5% glycine w/v) [Jacopini 2017]; 701.6 s-1 for (9Z,11E,13S,15Z)-13-hydroperoxy-9,11,15-octadecatrienoic acid (pH 7.5, 25°C, recombinant truncated enzyme, with 0.5 M NaCl) [Jacopini 2017]; 843.3 s-1 for (9Z,11E,13S,15Z)-13-hydroperoxy-9,11,15-octadecatrienoic acid (pH 7.5, 25°C, recombinant truncated enzyme, with 2.5% glycine w/v) [Jacopini 2017]
kcat/KM in Olea europaea: 413.9 mM-1 s-1 for (9Z,11E,13S)-13-hydroperoxy-9,11-octadecadienoic acid (pH 7.5, 25°C, recombinant truncated enzyme) [Jacopini 2016]; 612.1 mM-1 s-1 for (9Z,11E,13S)-13-hydroperoxy-9,11-octadecadienoic acid (pH 7.5, 25°C, recombinant full-length enzyme) [Jacopini 2016]; 2315.2 mM-1 s-1 for (9Z,11E,13S,15Z)-13-hydroperoxy-9,11,15-octadecatrienoic acid (pH 7.5, 25°C, recombinant truncated enzyme) [Jacopini 2016]; 3697.3 mM-1 s-1 for (9Z,11E,13S,15Z)-13-hydroperoxy-9,11,15-octadecatrienoic acid (pH 7.5, 25°C, recombinant full-length enzyme) [Jacopini 2016]
Function in Olea europaea: evolution (hydroperoxide lyases are classified in the cytochrome P450 family and more particularly in the two subfamilies CYP74B (13-HPL) and CYP74C (9-HPL and 9/13-HPL)) [Jacopini 2016]; metabolism (the enzyme is involved in the lipoxygenase (LOX) pathway) [Jacopini 2016]; physiological function (green leaf volatiles (GLVs) are the main contributors to the characteristic odor of plants known under the name of green note. GLVs are naturally produced through a metabolic pathway of the C18-polyunsaturated fatty acids named the lipoxygenase pathway. First, the lipoxygenase (LOX) catalyzes the oxygenation of linoleic and linolenic acids to form corresponding fatty acid hydroperoxides which are then cleaved by hydroperoxide lyase (HPL) to generate short-chain aldehydes and oxoacids. GLVs are widely used by various industries to improve food quality by restoring the fresh and fruity green odor or to add a touch of freshness to fragrances. The C6-aldehyde compounds are the main components (about 80 %) of the virgine olive oil flavor) [Jacopini 2016]; metabolism (hydroperoxide lyase (HPL) is an enzyme found in higher plants that is involved in a lipid oxidation pathway, called the lipoxygenase pathway, which is activated in response to wounds or pathogen attacks) [Jacopini 2017]; physiological function (hydroperoxide lyase (HPL) is an enzyme found in higher plants that is involved in a lipid oxidation pathway, called the lipoxygenase pathway, which is activated in response to wounds or pathogen attacks. Volatile C6-aldehydes and C9-aldehydes produced by HPLs and their corresponding alcohols are known as green leaf volatiles (GLVs) and are responsible for the fresh green odor of many fruits and vegetables. GLVs such as hexanal, (Z)-3-hexenal, and (E)-2-hexenal are associated to the green note odor that is of major importance in the fragrance and flavor industries. They are also widely used in the food and beverage industry to restore the fresh green character lost during processing or to enhance food storage due to their antimicrobial activities) [Jacopini 2017]
Expression in Olea europaea: down-regulated (high temperature of 35°C decreases HPL gene expression in fruit mesocarp) [Padilla 2014]; temperature, light, wounding and water regime regulate olive the 13-HPL gene at transcriptional level [Padilla 2014]; up-regulated (low temperature and wounding upregulates the enzyme and increases HPL enzyme activity, at 15°C, a strong and transient increase in OeHPL gene expression level occurs in fruit mesocarp, mechanical damage increases the enzyme activity level) [Padilla 2014]
Localisation in Olea europaea: chloroplast envelope (the enzyme contains a chloroplast transit peptide in its N-terminal end for targeting and insertion to the chloroplast envelope) [Jacopini 2016]
Source tissue in Olea europaea: mesocarp [Padilla 2014]; fruit (black olives of the Leccino variety harvested at 20 weeks after flowering. Olive HPL is active in a range of pH between 6.0 and 8.0 with an optimal pH at 6.5 and an optimal production of C6 compounds performed at 20°C) [Jacopini 2016]
Post-translational modification in Olea europaea: proteolytic modification (the matured enzyme lacks the chloroplast transit peptide, which is cleaved off for maturation) [Jacopini 2017]
Variants in Olea europaea: the recombinant 13-HPL enzyme is assayed as biocatalyst to produce C6-aldehydes, optimization of the biotransformation conditions of (9Z,11E,13S,15Z)-13-hydroperoxy-9,11,15-octadecatrienoic acid and (9Z,11E,13S)-13-hydroperoxy-9,11-octadecadienoic acid into hexanal and (Z)-3-hexenal, respectively, to achieve the highest yields. The wild-type full-length enzyme acts more effectively on (9Z,11E,15Z)-(13S)-hydroperoxyoctadeca-9,11,15-trienoate and (9Z,11E,13S)-13-hydroperoxy-9,11-octadecadienoic acid than on the truncated enzyme lacking the chloroplast transit peptide [Jacopini 2016]; optimization of recombinant full-length and truncated enzymes stabilization by additives for production of C6-aldehydes, overview [Jacopini 2017]
Subunits in Olea europaea: x * 50000, about, recombinant enzyme with or without transit peptide, SDS-PAGE [Jacopini 2016]
pH optimum in Olea europaea: 7.5 (recombinant enzyme) [Jacopini 2016]; 7.5 [Jacopini 2017]
Temperature optimum in Olea europaea: 25 °C (recombinant enzyme) [Jacopini 2016]; 25 °C [Jacopini 2017]
pH stability in Olea europaea: 6.5-8 (purified recombinant enzyme, over 80% activity remaining) [Jacopini 2016]
Stability in Olea europaea: for enzyme stability glycine (2.5% w/v), NaCl (0.5 M), and Na2SO4 (0.25 M) provide the highest activation of HPL full-length activity, while the best matured HPL activity is obtained with Na2SO4 (0.25 M) and NaCl (1 M), while for enzyme activity and C6-aldehyde production, glycine, NaCl, and Na2SO4 are appropriate additives and NaCl appears to be the best additive, at least for hexanal production [Jacopini 2017]
Storage in Olea europaea: -20°C--80°C, purified recombinant full-length and matured enzymes, 100% of the rHPL activities are maintained during 5 weeks of storage in the presence of 10% v/v glycerol (best), about 70% activity are remaining at 40% glycerol after 5 weeks. Freezing without a cryoprotectant inactivates both enzymes rapidly. The enzyme activity is greatly reduced within 3 weeks for HPL full-length and within 1 week for matured HPL since only about 20% of the enzyme activity remain when they are stored at -20°C or -80°C [Jacopini 2017]; 4°C, purified recombinant full-length and matured enzymes, quite stable for 5 weeks [Jacopini 2017]
Cloning in Olea europaea: a cDNA encoding for olive HPL of Leccino variety is isolated from black olive fruits, cloned in pQE-30 expression vector, and expressed as His-tagged proteins in Escherichia coli strain M15. In order to improve the enzyme solubility, the chloroplast transit peptide is deleted [Jacopini 2016]; recombinant expression of His-tagged full-length enzyme or matured enzyme with truncated chloroplast transit peptide in Escherichia coli strain M15 [Jacopini 2017]
Purification in Olea europaea: recombinant His-tagged full-length and truncated enzymes from Escherichia coli strain M15 by cobalt affinity chromatography [Jacopini 2016, Jacopini 2017]
Application in Olea europaea: synthesis (the recombinant 13-HPL enzyme is valuated as biocatalyst to produce C6-aldehydes) [Jacopini 2016]; synthesis (the recombinant 13-HPL enzyme is useful biocatalyst to produce C6-aldehydes) [Jacopini 2017]
Names used in Olea europaea: 13-HPL [Padilla 2014, Jacopini 2016, Jacopini 2017]; 13-hydroperoxide lyase [Padilla 2014, Jacopini 2016, Jacopini 2017]; HPL [Jacopini 2016, Jacopini 2017]; hydroperoxide lyase [Jacopini 2016]

Protein in Arabidopsis thaliana: CYP74A (Q96242) [Lee 2008, Gfeller 2010, Knopf 2012]; studied in [Brash 2009, Cho 2011]; CYP74B2 (B3LF83) (accessions C24 and Col-0) [Nilsson 2016]; CYP74B2 (B3LF83) (an aos knockout line, aos-ko gl-1) [Savchenko 2017]
Reaction and mechanism in Arabidopsis thaliana: (9Z,11E,15Z)-(13S)-hydroperoxyoctadeca-9,11,15-trienoate = (9Z,15Z)-(13S)-12,13-epoxyoctadeca-9,11,15-trienoate + H2O (reaction mechanisms of wild-type AOS and mutant F137L, QM/MM calculations, overview) [Cho 2011]
Natural substrates and products in Arabidopsis thaliana: 13-hydroperoxy-9,11-octadecadienoic acid -> (10E,12Z)-12-[(3S)-3-methyl-3-propyloxiran-2-ylidene]dodec-10-enoic acid + H2O (wild-type AOS activity) [Cho 2011]; 13-hydroperoxy-9,11-octadecadienoic acid -> (10E,12Z)-13-[(2-hydroxypentan-2-yl)oxy]trideca-10,12-dienoic acid + H2O (activity of AOS mutant F137L) [Cho 2011]; the enzyme catalyzes the first specific reaction in the formation of 12-oxophytodienoic acid, a signaling compound with multiple functions that is also the immediate precursor of jasmonic acid [Knopf 2012]; (9Z,11E,13S,15Z)-13-hydroperoxy-9,11,15-octadecatrienoic acid -> (Z)-3-hexenal + 12-oxo-9-dodecenoic acid [Nilsson 2016]; galactoplid bound hydroperoxides are substrates for CYP74 members [Nilsson 2016]; (9Z,11E,15Z)-(13S)-hydroperoxyoctadeca-9,11,15-trienoate -> (9Z,15Z)-(13S)-12,13-epoxyoctadeca-9,11,15-trienoate + H2O [Savchenko 2017]
Substrates and products in Arabidopsis thaliana: (13S)-hydroperoxy-(9Z,11E)-octadecadienoic acid -> (12S,13S)-oxido-(9Z,11)-octadecadienoic acid + H2O [Lee 2008]
Cofactors in Arabidopsis thaliana: cytochrome P450 (AOS is a cytochrome P450 of the CYP74 family) [Knopf 2012]
Metals and ions in Arabidopsis thaliana: Iron [Brash 2009]
Activators (+) in Arabidopsis thaliana: exhibits weak activity prior to activation (in vitro), can be massively activated with detergent [Brash 2009]
Inhibitors (-) in Arabidopsis thaliana: analysis of susceptibility of Arabidopsis thaliana plants with altered oxylipin profile to photoinhibition, kinetics, overview [Savchenko 2017]
Function in Arabidopsis thaliana: metabolism (role for Phe137 in catalysis, mutation to Leu switches the product outcome from AOS to hydroperoxide lyase) [Brash 2009]; metabolism (AOS is involved in the jasmonate biochemical pathway, detailed overview) [Gfeller 2010]; physiological function (the lipoxygenase-catalyzed addition of molecular oxygen to alpha-linolenic acid initiates jasmonate synthesis by providing a 13-hydroperoxide substrate for formation of an unstable allene oxide by allene oxide synthase. This allene oxide then undergoes enzyme-guided cyclization to produce 12-oxophytodienoic acid. Phe137 stabilizes the carbon-centered radical intermediate, which is essential for AOS activity) [Gfeller 2010]; metabolism (allene oxide synthase is involved in jasmonic acid biosynthesis) [Knopf 2012]; metabolism (enzyme HPL1 competes with allene oxide synthase (AOS) for lipid-bound hydroperoxide fatty acids. The last step in the synthesis of galactolipid-bound OPDA and dnOPDA from unstable allene oxides is exclusively enzyme-catalyzed and not the result of spontaneous cyclization. All steps in arabidopside biosynthesis are enzyme-dependent and apparently all reactions can take place with substrates being esterified to galactolipids) [Nilsson 2016]; transformation of Col-0 plants with the C24 HPL1 allele under transcriptional regulation of the 35S promoter reveals a strong negative correlation between HPL1 expression and arabidopside accumulation after tissue damage. A quantitative trait loci analysis of an F2 population created from a cross between C24 and Col-0 locates a region on chromosome four strongly linked to the capacity to form arabidopsides [Nilsson 2016]; physiological function (the activity of hydroperoxide lyase 1 (HPL1) regulates the accumulation of galactolipids containing 12-oxo-phytodienoic acid in Arabidopsis thaliana. Galactolipids containing esters of 12-oxo-phytodienoic acid (OPDA) and dinor-12-oxo-phytodienoic acid (dnOPDA) are referred to as arabidopsides (chloroplast membrane lipids containing (dn)OPDA) and accumulate in response to abiotic and biotic stress. Expression analysis of enzyme HPL1 shows large differences in transcript abundance between accessions C24 and Col-0. Accession C24 is identified as a poor accumulator of arabidopsides whereas the commonly used accession Col-0 is found to accumulate comparably large amounts of arabidopsides in response to tissue damage) [Nilsson 2016]; metabolism (allene oxide synthase (AOS) and 13-hydroperoxide lyase (HPL) pathways, are best recognized as producers of defense compounds against biotic challenges, role of these two oxylipin branches in plant tolerance to the abiotic stress, namely excessive light, overview. Allen oxide synthase (AOS) and hydroperoxide lyase (HPL), the two enzymes functional in parallel branches of oxylipin pathway, compete for the common substrate hydroperoxide of linolenic acid (i.e. (9Z,11E,15Z)-13-hydroperoxy-9,11,15-octadecatrienoic acid)) [Savchenko 2017]
Function in Arabidopsis thaliana: exogenously applied oxylipins (free linolenic acid (LA) and linolenic acid hydroperoxide (13-HPOT), AOS branch metabolites: 12-OPDA and methyl derivative of jasmonic acid (Me-JA), and HPL-branch metabolites: trans-2-hexenal, cis-3-hexenol, cis-3-hexenyl acetate, and traumatic acid (TA)) alter photochemical activity of intact leaves of growing Arabidopsis plants, overview. Cis-3-hexenal is excluded from the analysis [Savchenko 2017]; physiological function (role for the hydroperoxide lyase branch of the oxylipin biosynthesis pathway in protecting the photosynthetic apparatus under high light conditions potentially exerted through tight regulation of free linolenic acid and 13-hydroperoxy linolenic acid levels, as well as competition with production of metabolites by the allene oxide synthase (AOS)-branch of the oxylipin pathway) [Savchenko 2017]
Expression in Arabidopsis thaliana: up-regulated (wounding induces galactolipids and the enzyme activity) [Nilsson 2016]
Localisation in Arabidopsis thaliana: chloroplast [Gfeller 2010, Nilsson 2016]; chloroplast envelope (rhomboid proteases AtRBL8 and AtRBL9 in the chloroplast envelope affect the level of allene oxide synthase in Arabidopsis thaliana) [Knopf 2012]; cyanelle inner membrane (rhomboid proteases AtRBL8 and AtRBL9 in the chloroplast envelope affect the level of allene oxide synthase in Arabidopsis thaliana) [Knopf 2012]; thylakoid membrane [Nilsson 2016, Savchenko 2017]
Source tissue in Arabidopsis thaliana: leaf [Gfeller 2010, Nilsson 2016, Savchenko 2017]
Post-translational modification in Arabidopsis thaliana: rhomboid proteases AtRBL8 and AtRBL9 in the chloroplast envelope affect the level of allene oxide synthase in Arabidopsis thaliana [Knopf 2012]
Variants in Arabidopsis thaliana: F137L (the mutant is severely compromised in its ability to generate allene oxide and exhibits robust hydroperoxide lyase activity) [Lee 2008]; F137L/S155A (the double mutant exhibits strong hydroperoxide lyase activity) [Lee 2008]; F137L (site-directed mutagenesis) [Cho 2011]; F137L/S155A (site-directed mutagenesis) [Cho 2011]; F137L (site-directed mutagenesis, mutation of this residue to Leu results in the enzyme having hydroperoxide lyase activity) [Gfeller 2010]
Subunits in Arabidopsis thaliana: x * 58000 [Gfeller 2010]
Molecular weight in Arabidopsis thaliana: 58000 Da (x * 58000) [Gfeller 2010]
pH optimum in Arabidopsis thaliana: 7.5 (assay at) [Savchenko 2017]
Temperature optimum in Arabidopsis thaliana: 25 °C (assay at) [Savchenko 2017]
Crystal structure in Arabidopsis thaliana: AOS free or in complex with 12R,13S-vernolic acid, sitting drop vapour diffusion method, using 100 mM Tris-HCl, pH 7.5, 15-20% polyethylene glycol 3350, and 39 mM nonanoyl-N-hydroxyethylglucamide [Lee 2008]
Cloning in Arabidopsis thaliana: expressed in Escherichia coli BL21(DE3) cells [Lee 2008]; genetic mapping and quantitative real-time PCR expression analysis of HPL1 in plants of diverse accessions, e.g. accessions C24 and Ler display large difference in HPL1 expression, overview. Transformation of accession Col-0 plants with the C24 HPL1 allele under transcriptional regulation of the 35S promoter revealing a strong negative correlation between HPL1 expression and arabidopside accumulation after tissue damage. A quantitative trait loci analysis of an F2 population created from a cross between C24 and Col-0 locates a region on chromosome four strongly linked to the capacity to form arabidopsides [Nilsson 2016]
Purification in Arabidopsis thaliana: Ni-NTA column chromatography [Lee 2008]
Names used in Arabidopsis thaliana: allene oxide synthase [Lee 2008, Brash 2009, Cho 2011, Gfeller 2010]; AOS [Lee 2008, Brash 2009, Cho 2011]; CYP74A [Lee 2008]; CYP741 [Brash 2009]; AOS (belongs to the CYP74 family) [Gfeller 2010]; HPL1 [Nilsson 2016]; hydroperoxide lyase 1 [Nilsson 2016]; 13-hydroperoxide lyase [Savchenko 2017]; HPL [Savchenko 2017]; hydroperoxide lyase [Savchenko 2017]

Protein in Cucumis sativus: A0A0A0K2U8, HPL (U5YTM6) [Toporkova 2018]
Natural substrates and products in Cucumis sativus: (9S,10E,12Z)-9-hydroperoxy-10,12-octadecadienoic acid -> (9S,10S,11S,12Z)-9,10-epoxy-11-hydroxy-12-octadecenoic acid + (9Z)-12-hydroxy-9-dodecenoic acid + ? [Toporkova 2018]; (9S,10E,12Z)-9-hydroperoxy-10,12-octadecadienoic acid -> (9S,10S,11S,12Z)-9,10-epoxy-11-hydroxy-12-octadecenoic acid + 9-hydroxy-10-oxo-12-octadecenoic acid + (9Z)-12-hydroxy-9-dodecenoic acid + H2O + ? [Toporkova 2018]; (9S,10E,12Z,15Z)-9-hydroperoxy-10,12,15-octadecatrienoic acid -> 9-hydroxynonanoic acid + (9Z)-12-hydroxy-9-dodecenoic acid + ? [Toporkova 2018]; (9S,10E,12Z,15Z)-9-hydroperoxy-10,12,15-octadecatrienoic acid -> (9Z)-12-hydroxy-9-dodecenoic acid + ? [Toporkova 2018]; (9Z,11E,13S)-13-hydroperoxy-9,11-octadecadienoic acid -> 11-hydroxy-12,13-epoxy-9-octadecenoic acid + 9-hydroxy-12,13-epoxy-10-octadecenoic acid + (9Z)-12-hydroxy-9-dodecenoic acid + (10E)-12-hydroxy-10-dodecenoic acid + ? [Toporkova 2018]; (9Z,11E,13S,15Z)-13-hydroperoxy-9,11,15-octadecatrienoic acid -> (9Z)-12-hydroxy-9-dodecenoic acid + (10E)-12-hydroxy-10-dodecenoic acid + ? [Toporkova 2018]; reaction products are identified and quantified using HPLC chromatography and mass spectrometry, product specificities, overview [Toporkova 2018]; reaction products are identified and quantified using HPLC chromatography and mass spectrometry, product specifities, overview [Toporkova 2018]
kcat in Cucumis sativus: 337.6 s-1 for (9S,10E,12Z,15Z)-9-hydroperoxy-10,12,15-octadecatrienoic acid (pH 7.0, 23°C, recombinant wild-type enzyme) [Toporkova 2018]; 356.1 s-1 for (9S,10E,12Z,15Z)-9-hydroperoxy-10,12,15-octadecatrienoic acid (pH 7.0, 23°C, recombinant mutant L98F/A287G enzyme) [Toporkova 2018]; 375.4 s-1 for (9S,10E,12Z,15Z)-9-hydroperoxy-10,12,15-octadecatrienoic acid (pH 7.0, 23°C, recombinant wild-type enzyme) [Toporkova 2018]; 377.2 s-1 for (9Z,11E,13S,15Z)-13-hydroperoxy-9,11,15-octadecatrienoic acid (pH 7.0, 23°C, recombinant wild-type enzyme) [Toporkova 2018]; 455.3 s-1 for (9S,10E,12Z)-9-hydroperoxy-10,12-octadecadienoic acid (pH 7.0, 23°C, recombinant wild-type enzyme) [Toporkova 2018]; 530.9 s-1 for (9Z,11E,13S,15Z)-13-hydroperoxy-9,11,15-octadecatrienoic acid (pH 7.0, 23°C, recombinant wild-type enzyme) [Toporkova 2018]; 596.4 s-1 for (9Z,11E,13S)-13-hydroperoxy-9,11-octadecadienoic acid (pH 7.0, 23°C, recombinant wild-type enzyme) [Toporkova 2018]; 619.8 s-1 for (9S,10E,12Z,15Z)-9-hydroperoxy-10,12,15-octadecatrienoic acid (pH 7.0, 23°C, recombinant mutant L93F/G283A enzyme) [Toporkova 2018]; 676.4 s-1 for (9S,10E,12Z)-9-hydroperoxy-10,12-octadecadienoic acid (pH 7.0, 23°C, recombinant wild-type enzyme) [Toporkova 2018]; 712.7 s-1 for (9Z,11E,13S)-13-hydroperoxy-9,11-octadecadienoic acid (pH 7.0, 23°C, recombinant mutant L93F/G283A enzyme) [Toporkova 2018]; 732.4 s-1 for (9S,10E,12Z)-9-hydroperoxy-10,12-octadecadienoic acid (pH 7.0, 23°C, recombinant mutant L93F/G283A enzyme) [Toporkova 2018]; 752.4 s-1 for (9Z,11E,13S)-13-hydroperoxy-9,11-octadecadienoic acid (pH 7.0, 23°C, recombinant wild-type enzyme) [Toporkova 2018]; 829.1 s-1 for (9Z,11E,13S,15Z)-13-hydroperoxy-9,11,15-octadecatrienoic acid (pH 7.0, 23°C, recombinant mutant L93F/G283A enzyme) [Toporkova 2018]; 949.6 s-1 for (9S,10E,12Z)-9-hydroperoxy-10,12-octadecadienoic acid (pH 7.0, 23°C, recombinant mutant L98F/A287G enzyme) [Toporkova 2018]; 997 s-1 for (9Z,11E,13S,15Z)-13-hydroperoxy-9,11,15-octadecatrienoic acid (pH 7.0, 23°C, recombinant mutant L98F/A287G enzyme) [Toporkova 2018]; 1587.5 s-1 for (9Z,11E,13S)-13-hydroperoxy-9,11-octadecadienoic acid (pH 7.0, 23°C, recombinant mutant L98F/A287G enzyme) [Toporkova 2018]
Function in Cucumis sativus: evolution (hydroxyperoxide lyases belong to the CYP74C subfamily of fatty acid hydroperoxide transforming enzymes, unrooted phylogenetic tree of CYP74 family with special emphasis to CYP74C subfamily, overview) [Toporkova 2018]; malfunction (the mutant enzyme preferentially utilises 9-hydroperoxylinoleic acid) [Toporkova 2018]; three-dimensional modelling of CYP74s and structure comparisons [Toporkova 2018]
Variants in Cucumis sativus: L93F/G283A (site-directed mutagenesis, the mutant shows altered substrate specificity and increased activity compared to the wild-type enzyme. The mutant form preferentially utilise (9S,10E,12Z)-9-hydroperoxy-10,12-octadecadienoic acid) [Toporkova 2018]; L98F/A287G (site-directed mutagenesis, the mutant shows altered substrate specificity and increased activity compared to the wild-type enzyme. The mutant form preferentially utilise (9S,10E,12Z)-9-hydroperoxy-10,12-octadecadienoic acid) [Toporkova 2018]; reaction products are identified and quantified using HPLC chromatography and mass spectrometry [Toporkova 2018]
Subunits in Cucumis sativus: three-dimensional modelling of CYP74s and structure comparisons [Toporkova 2018]
pH optimum in Cucumis sativus: 7 (assay at, the reaction mixture acidifies to pH 6.0) [Toporkova 2018]
Temperature optimum in Cucumis sativus: 23 °C (assay at) [Toporkova 2018]
Cloning in Cucumis sativus: CYP74C13_MT gene, sequence comparisons and phylogenetic analysis, recombinant expression of His-tagged wild-type and mutant enzymes in Escherichia coli strain BL21(DE3)pLysS [Toporkova 2018]; CYP74C1_CS gene, sequence comparisons and phylogenetic analysis, recombinant expression of His-tagged wild-type enzyme in Escherichia coli strain BL21(DE3)pLysS [Toporkova 2018]
Purification in Cucumis sativus: recombinant His-tagged wild-type and mutant enzymes from Escherichia coli strain BL21(DE3)pLysS by nickel affinity chromatography [Toporkova 2018]; recombinant His-tagged wild-type enzyme from Escherichia coli strain BL21(DE3)pLysS by nickel affinity chromatography [Toporkova 2018]
Names used in Cucumis sativus: Csa_7G075590 [Toporkova 2018]; CYP74C1_CS [Toporkova 2018]; CYP74C31 [Toporkova 2018]; fatty acid 9-hydroperoxide lyase (UniProt) [Toporkova 2018]; HPL [Toporkova 2018]; HPL1 [Toporkova 2018]; hydroperoxide lyase [Toporkova 2018]

Protein in Oryza sativa: studied in [Yoeun 2013]; gene HPL3 [Tong 2012]
Natural substrates and products in Oryza sativa: cleavage of 9-hydroperoxy fatty acids in vivo, AOS enzymes also convert hydroperoxy fatty acids to aldehydes via an HPL-like activity [Yoeun 2013]; OsHPL3 possesses intrinsic hydroperoxide lyase activity hydrolyzing hydroperoxylinolenic acid to produce green leaf volatiles, it catabolizes 9/13-hydroperoxylinoleic acid to form (Z)-3-hexenal [Tong 2012]
Substrates and products in Oryza sativa: (13S)-hydroperoxyoctadecadienoic acid -> 13-hydroxy-12-oxo-9(Z)-octadecenoic acid + 12-oxo-10-phytoenoic acid (product: 13-hydroxy-12-oxo-(9Z)-octadecenoic acid is the major product) [Yoeun 2013]; (13S)-hydroperoxyoctadecatrienoic acid -> 13-hydroxy-12-oxo-(9Z,15Z)-octadecadienoic acid + 12-oxo-(10Z,15Z)-phytodienoic acid (product: OsAOS1 produces a 1:1 racemic mixture of cis-(+)/cis-(-)-12-oxo-(10Z,15Z)-phytodienoic acid via non-enzymatic cyclization of 12,13-epoxy-9,11,15-octadecatrienoic acid, an unstable allene oxide) [Yoeun 2013]; (9S)-hydroperoxyoctadecadienoic acid -> ? [Yoeun 2013]; (9S)-hydroperoxyoctadecatrienoic acid -> ? [Yoeun 2013]; allene oxide synthase converts fatty acid hydroperoxides into unstable fatty acid epoxides (allene oxides). OsAOS1 exhibits dual positional substrate specificity and prefers 13-positional isomeric to 9-positional isomeric substrates in vitro. OsAOS1 converts (9S)-hydroperoxyoctadecadienoic acid or (9S)-hydroperoxyoctadecatrienoic acid into the corresponding unstable allene oxides, which are non-enzymatically transformed into a 9alpha-ketol as the major product, and 13gamma-ketols and cyclopentenone derivatives as minor products [Yoeun 2013]
Metals and ions in Oryza sativa: Fe2+ (ferric heme iron) [Yoeun 2013]
Activators (+) in Oryza sativa: cytochrome P450 (AOS is a non-classical cytochrome P450, which, like other CYP74 enzymes, does not require molecular oxygen and NADPH-dependent P450 reductase) [Yoeun 2013]
Inhibitors (-) in Oryza sativa: imidazole (imidazole may coordinate to ferric heme iron, triggering a heme-iron transition from high spin state to low spin state) [Yoeun 2013]
KM in Oryza sativa: 0.0069 mM for (9S)-hydroperoxyoctadecadienoic acid (pH 7.5, 22°C) [Yoeun 2013]; 0.0086 mM for (9S)-hydroperoxyoctadecatrienoic acid (pH 7.5, 22°C) [Yoeun 2013]; 0.0123 mM for (13S)-hydroperoxyoctadecadienoic acid (pH 7.5, 22°C) [Yoeun 2013]; 0.0125 mM for (13S)-hydroperoxyoctadecatrienoic acid (pH 7.5, 22°C) [Yoeun 2013]
kcat in Oryza sativa: 17.5 s-1 for (9S)-hydroperoxyoctadecatrienoic acid (pH 7.5, 22°C) [Yoeun 2013]; 44.9 s-1 for (9S)-hydroperoxyoctadecadienoic acid (pH 7.5, 22°C) [Yoeun 2013]; 494.5 s-1 for (13S)-hydroperoxyoctadecadienoic acid (pH 7.5, 22°C) [Yoeun 2013]; 537.8 s-1 for (13S)-hydroperoxyoctadecatrienoic acid (pH 7.5, 22°C) [Yoeun 2013]
kcat/KM in Oryza sativa: 2000 mM-1 s-1 for (9S)-hydroperoxyoctadecatrienoic acid (pH 7.5, 22°C) [Yoeun 2013]; 6500 mM-1 s-1 for (9S)-hydroperoxyoctadecadienoic acid (pH 7.5, 22°C) [Yoeun 2013]; 39600 mM-1 s-1 for (13S)-hydroperoxyoctadecadienoic acid (pH 7.5, 22°C) [Yoeun 2013]; 43700 mM-1 s-1 for (13S)-hydroperoxyoctadecatrienoic acid (pH 7.5, 22°C) [Yoeun 2013]
Function in Oryza sativa: evolution (AOS is a non-classical cytochrome P450, which, like other CYP74 enzymes, does not require molecular oxygen and NADPH-dependent P450 reductase) [Yoeun 2013]; putative type II ligand-induced spin state transition in OsAOS1 [Yoeun 2013]; malfunction (loss-of-function mutant hpl3-1 produces disease-resembling lesions spreading through the whole leaves. Mutant hpl3-1 plants exhibit enhanced induction of jasmonic acid, trypsin proteinase inhibitors and other volatiles, but decreased levels of green leaf volatiles including (Z)-3-hexen-1-ol. Mutant hpl3-1 plants are more attractive to a BPH egg parasitoid, Anagrus nilaparvatae, than the wild-type, most likely as a result of increased release of BPH-induced volatiles. Mutant hpl3-1 plants also show increased resistance to bacterial blight (Xanthomonas oryzae pv. oryzae)) [Tong 2012]; physiological function (role for the rice enzyme in mediating plant-specific defense responses. OsHPL3 possesses intrinsic hydroperoxide lyase activity hydrolyzing hydroperoxylinolenic acid to produce green leaf volatiles, that play diverse roles in plant defense responses against insect pests and pathogens. OsHPL3 positively modulates resistance to the rice brown planthopper, Nilaparvata lugens, but negatively modulates resistance to the rice striped stem borer, Chilo suppressalis (Walker)) [Tong 2012]
Source tissue in Oryza sativa: leaf [Tong 2012]; quantitative PCR expression analysis of OsHPL3, overview [Tong 2012]; panicle [Tong 2012]; seedling [Tong 2012]
pH optimum in Oryza sativa: 7.5 (assay at) [Yoeun 2013]
Temperature optimum in Oryza sativa: 22 °C (assay at room temperature) [Yoeun 2013]
Cloning in Oryza sativa: gene OsHPL3, DNA and amino acid sequence determination, analysis, and comparison [Tong 2012]
Names used in Oryza sativa: allene oxide synthase-1 [Yoeun 2013]; CYP74 [Yoeun 2013]; OsAOS1 [Yoeun 2013]; HPL [Tong 2012]; hydroperoxide lyase [Tong 2012]; OsHPL3 [Tong 2012]; OsHPL3/CYP74B2 [Tong 2012]

References:
[Lee 2008] Lee, D.; Nioche, P.; Hamberg, M.; Raman, C.S. Structural insights into the evolutionary paths of oxylipin biosynthetic enzymes (2008), Nature, 455, 363-368.
[Brash 2009] Brash, A. Mechanistic aspects of CYP74 allene oxide synthases and related cytochrome P450 enzymes (2009), Phytochemistry, 70, 1522-1531.
[Cho 2011] Cho, K.B.; Lai, W.; Hamberg, M.; Raman, C.S.; Shaik, S. The reaction mechanism of allene oxide synthase: interplay of theoretical QM/MM calculations and experimental investigations (2011), Arch. Biochem. Biophys., 507, 14-25.
[Gfeller 2010] Gfeller, A.; Dubugnon, L.; Liechti, R.; Farmer, E. Jasmonate biochemical pathway (2010), Sci. Signal., 109, 1-6.
[Yoeun 2013] Yoeun, S.; Rakwal, R.; Han, O. Dual positional substrate specificity of rice allene oxide synthase-1: insight into mechanism of inhibition by type II ligand imidazole (2013), BMB Rep., 46, 151-156.
[Padilla 2014] Padilla, M.N.; Hernandez, M.L.; Sanz, C.; Martinez-Rivas, J.M. Stress-dependent regulation of 13-lipoxygenases and 13-hydroperoxide lyase in olive fruit mesocarp (2014), Phytochemistry, 102, 80-88.
[Tong 2012] Tong, X.; Qi, J.; Zhu, X.; Mao, B.; Zeng, L.; Wang, B.; Li, Q.; Zhou, G.; Xu, X.; Lou, Y.; He, Z. The rice hydroperoxide lyase OsHPL3 functions in defense responses by modulating the oxylipin pathway (2012), Plant J., 71, 763-775.
[Knopf 2012] Knopf, R.R.; Feder, A.; Mayer, K.; Lin, A.; Rozenberg, M.; Schaller, A.; Adam, Z. Rhomboid proteins in the chloroplast envelope affect the level of allene oxide synthase in Arabidopsis thaliana (2012), Plant J., 72, 559-571.
[Jacopini 2016] Jacopini, S.; Mariani, M.; de Caraffa, V.B.; Gambotti, C.; Vincenti, S.; Desjobert, J.M.; Muselli, A.; Costa, J.; Berti, L.; Maury, J. Olive recombinant hydroperoxide lyase, an efficient biocatalyst for synthesis of green leaf volatiles (2016), Appl. Biochem. Biotechnol., 179, 671-683 .
[Jacopini 2017] Jacopini, S.; Vincenti, S.; Mariani, M.; Brunini-Bronzini de Caraffa, V.; Gambotti, C.; Desjobert, J.M.; Muselli, A.; Costa, J.; Tomi, F.; Berti, L.; Maury, J. Activation and stabilization of olive recombinant 13-hydroperoxide lyase using selected additives (2017), Appl. Biochem. Biotechnol., 182, 1000-1013 .
[Toporkova 2018] Toporkova, Y.Y.; Gorina, S.S.; Bessolitsyna, E.K.; Smirnova, E.O.; Fatykhova, V.S.; Bruehlmann, F.; Ilyina, T.M.; Mukhtarova, L.S.; Grechkin, A.N. Double function hydroperoxide lyases/epoxyalcohol synthases (CYP74C) of higher plants identification and conversion into allene oxide synthases by site-directed mutagenesis (2018), Biochim. Biophys. Acta, 1863, 369-378 .
[Nilsson 2016] Nilsson, A.K.; Fahlberg, P.; Johansson, O.N.; Hamberg, M.; Andersson, M.X.; Ellerstroem, M. The activity of hydroperoxide lyase 1 regulates accumulation of galactolipids containing 12-oxo-phytodienoic acid in Arabidopsis (2016), J. Exp. Bot., 67, 5133-5144 .
[Savchenko 2017] Savchenko, T.; Yanykin, D.; Khorobrykh, A.; Terentyev, V.; Klimov, V.; Dehesh, K. The hydroperoxide lyase branch of the oxylipin pathway protects against photoinhibition of photosynthesis (2017), Planta, 245, 1179-1192 .